Ketanserin
Homo sapiens, Comparative Toxicogenomics Database, MeSH D007650

Ketanserin binds to protein:
- HTR2A (PMID 16314884)

Ketanserin results in decreased activity of protein:
- HTR2A (PMID 22048642)

Interactions in context:
- Ketanserin inhibits the reaction [Prazosin binds to ADRA1A protein] (PMID 11937776)
- Ketanserin inhibits the reaction [Prazosin binds to ADRA1B protein] (PMID 11937776)
- Ketanserin inhibits the reaction [Prazosin binds to ADRA1D protein] (PMID 11937776)
- Ketanserin inhibits the reaction [Tobacco Smoke Pollution results in increased secretion of CXCL8 protein] (PMID 22048642)
- Aripiprazole inhibits the reaction [Ketanserin binds to HTR2A protein] (PMID 16314884)
- Clozapine inhibits the reaction [Ketanserin binds to HTR2A protein] (PMID 16314884)
- Ketanserin binds to and results in decreased activity of HTR2A protein (PMID 17031071)
- N-Methyl-3,4-methylenedioxyamphetamine inhibits the reaction [Ketanserin binds to HTR2A protein] (PMID 29458138)
- Quetiapine Fumarate inhibits the reaction [Ketanserin binds to HTR2A protein] (PMID 16314884)
- Spiperone inhibits the reaction [Ketanserin binds to HTR2A protein] (PMID 2891550)
- ziprasidone inhibits the reaction [Ketanserin binds to HTR2A protein] (PMID 16314884)
- [Ketanserin binds to and results in decreased activity of HTR7 protein] inhibits the reaction [5-carboxamidotryptamine results in increased abundance of Cyclic AMP] (PMID 14578406)
- Ketanserin inhibits the reaction [Serotonin results in increased expression of and results in increased secretion of IL6 protein] (PMID 11076827)
- Ketanserin inhibits the reaction [Tobacco Smoke Pollution results in increased phosphorylation of MAPK1 protein] (PMID 22048642)
- Ketanserin inhibits the reaction [Tobacco Smoke Pollution results in increased phosphorylation of MAPK3 protein] (PMID 22048642)
- Ketanserin inhibits the reaction [Tobacco Smoke Pollution affects the localization of NFE2L2 protein] (PMID 22048642)

Effects on cell and tissue processes:
- [Ketanserin co-treated with Serotonin] affects the reaction [Citalopram inhibits the reaction [convulxin results in increased platelet aggregation]], in Blood Platelets (PMID 30592962)
- [Ketanserin co-treated with Serotonin] inhibits the reaction [convulxin results in increased platelet aggregation], in Blood Platelets (PMID 30592962)
- Ketanserin inhibits the reaction [Serotonin results in increased positive regulation of interleukin-6 production], in Aorta, Muscle, Smooth, Vascular, Myocytes, Smooth Muscle (PMID 11076827)
- [Ketanserin co-treated with Chlorthalidone] results in decreased regulation of blood pressure, in Cardiovascular System (PMID 2700322)
- Ketanserin results in decreased regulation of blood pressure, in Cardiovascular System (PMID 2102138, 2285641, 2939216)
- Ketanserin results in decreased regulation of blood pressure, in Blood Vessels (PMID 3502138, 9829161)
- Ketanserin affects the reaction [N-Methyl-3,4-methylenedioxyamphetamine results in increased vasoconstriction], in Mammary Glands, Human, Arteries (PMID 27079619)
- Ketanserin affects the reaction [Serotonin results in increased vasoconstriction], in Mammary Glands, Human, Arteries (PMID 27079619)
- Ketanserin results in increased vasodilation, in Arteries (PMID 3502138)
